Receptor: GJD4
Organism: Homo sapiens
Protein name: Gap junction delta-4 protein

Ligands in cell-cell communication lists:
1. Calcium: listed by MEBOCOST; metabolite channel
2. GJD4 (Gap junction delta-4 protein): listed by NeuronChatDB; Gap junction protein
3. Octanol: listed by MetaLinksDB; metabolite inhibition